Pathway: N(7)-methylguanine-tRNA biosynthesis
Organism: Shigella boydii serotype 4 (strain Sb227)

Class: tRNA modification

Member: tRNA (guanine-N(7)-)-methyltransferase, gene trmB (SBO_3030), UniProt Q31WM2, EC 2.1.1.33
  guanosine(46) in tRNA + S-adenosyl-L-methionine = N(7)-methylguanosine(46) in tRNA + S-adenosyl-L-homocysteine [RHEA:42708]
  Evidence for the pathway: by sequence model
